EC 2.7.8.2: diacylglycerol cholinephosphotransferase (BRENDA) (part 1 of 3)
BRENDA pathways: phosphatidylethanolamine bioynthesis
KEGG pathways: Biosynthesis of secondary metabolites; Ether lipid metabolism; Glycerophospholipid metabolism; Phosphonate and phosphinate metabolism
MetaCyc pathways: anandamide biosynthesis I; anandamide biosynthesis II; choline biosynthesis III; diacylglycerol biosynthesis (PUFA enrichment in oilseed); palmitoyl ethanolamide biosynthesis; phosphatidylcholine biosynthesis I; phosphatidylcholine biosynthesis II; phosphatidylcholine resynthesis via glycerophosphocholine; phosphatidylethanolamine biosynthesis II; plasmalogen biosynthesis I (aerobic); ricinoleate biosynthesis

Banas, A.; Dahlqvist, A.; Stahl, U.; Lenman, M.; Stymne, S. The involvement of phospholipid:diacylglycerol acyltransferases in triacylglycerol production (2000), Biochem. Soc. Trans., 28, 703-705.
Organisms: Crepis palaestina, Crepis rubra, Ricinus communis
Substrates and products: CDP-choline + 1,2-diacylglycerol -> CMP + a phosphatidylcholine [Ricinus communis, Crepis palaestina, Crepis rubra]
Localisation: microsome [Ricinus communis, Crepis palaestina, Crepis rubra]

Gasull, T.; Sarri, E.; DeGregorio-Rocasolano, N.; Trullas, R. NMDA receptor overactivation inhibits phospholipid synthesis by decreasing choline-ethanolamine phosphotransferase activity (2003), J. Neurosci., 23, 4100-4107.
Organisms: Rattus norvegicus
Substrates and products: CDP-choline + 1,2-diacylglycerol -> CMP + a phosphatidylcholine
Inhibitors (-): N-Methyl-D-aspartate (strong)
Source tissue: brain (fetal)

Lee, T.C.; Blank, M.L.; Fitzgerald, V.; Snyder, F. Formation of alkylacyl- and diacylglycerophosphocholines via diradylglycerol cholinephosphotransferase in rat liver (1982), Biochim. Biophys. Acta, 713, 479-483.
Organisms: Rattus norvegicus
Substrates and products: CDP-choline + 1,2-diacylglycerol -> CMP + a phosphatidylcholine; CDP-choline + 1-hexadecanoyl-2-octadecanoyl-sn-glycerol -> CMP + 1-hexadecanoyl-2-octadecanoyl-sn-glycero-3-phosphocholine; CDP-choline + 1-hexadecyl-2-octadecanoyl-sn-glycerol -> CMP + 1-hexadecyl-2-octadecanoyl-sn-glycero-3-phosphocholine; CDP-choline + 1-hexadecyl-2-octadecenoyl-sn-glycerol -> CMP + 1-hexadecyl-2-octadecenoyl-sn-glycero-3-phosphocholine
Inhibitors (-): dithiothreitol; ethanol (at high concentrations); Mn2+ (2 mM, 70-80% inhibition); Tween-20 (at high concentrations)
KM: 0.0143 mM for 1-hexadecanoyl-2-octadecanoyl-sn-glycerol (pH 8.2, 30°C); 0.0262 mM for 1-hexadecyl-2-octadecenoyl-sn-glycerol (pH 8.2, 30°C); 0.048 mM for CDP-choline (cosubstrate 1-hexadecanoyl-2-octadecanoyl-sn-glycerol, pH 8.2, 30°C); 0.053 mM for CDP-choline (cosubstrate 1-hexadecyl-2-octadecenoyl-sn-glycerol, pH 8.2, 30°C)
Localisation: microsome
Source tissue: liver
pH optimum: 8-9
Temperature optimum: 30 °C (assay at)

Coleman, R.; Bell, R.M. Phospholipid synthesis in isolated fat cells. Studies of microsomal diacylglycerol cholinephosphotransferase and diacylglycerol ethanolaminephosphotransferase activities (1977), J. Biol. Chem., 252, 3050-3056.
Organisms: Rattus norvegicus
Substrates and products: CDP-choline + 1,2-diacylglycerol -> CMP + a phosphatidylcholine; CDP-choline + 1,2-dioleoyl-sn-glycerol -> CMP + 1,2-dioleoyl-sn-glycero-3-phosphocholine; CDP-choline + 1-stearoyl-2-oleoyl-sn-glycerol -> CMP + 1-stearoyl-2-oleoyl-sn-glycero-3-phosphocholine; CDP-choline + bacterial 1,2-diacyl-sn-glycerol -> CMP + phosphatidylethanolamine; CDP-choline + didecanoylglycerol -> CMP + didecanoylglycerophosphocholine; CDP-choline + didodecanoylglycerol -> CMP + didodecanoylglycerophosphocholine; CDP-choline + dihexanoylglycerol -> CMP + dihexanoylglycerophosphocholine; CDP-choline + dimyristoyl-sn-glycerol -> CMP + dimyristoyl-sn-glycerophosphocholine; specificity overview; no substrate: 1,3-diC18:1-glycerol ether; no substrate: 1,2-diC18:1-glycerol ether; substrates are 1,2-diacylglycerols containing fatty acids 6, 12 and 14 carbons in length
Metals and ions: Mg2+ (required); Mn2+ (can partially replace Mg2+ in activation)
Activators (+): EGTA (0.5 mM, stimulates); ethylene glycol bis(beta-aminoethyl ether)-N,N,N',N'-tetraacetic acid (stimulates); Phospholipase C (23°C, 10 min, slight stimulation)
Inhibitors (-): 1-butanol; acetone; Ca2+; CDP; CDPethanolamine; dithiothreitol; methanol; palmitoyl-CoA; Triton X-100 (WR 1339; X-100); Trypsin; Tween-20
KM: 0.0057 mM for didodecanoylglycerol (23°C, pH 8.5); 0.0141 mM for didecanoylglycerol (23°C, pH 8.5); 0.0239 mM for CDP-choline (cosubstrate 1,2-dioleoyl-sn-glycerol, 23°C, pH 8.5); 0.0314 mM for dihexadecanoylglycerol (23°C, pH 8.5); 0.0405 mM for bacterial 1,2-diacyl-sn-glycerol (23°C, pH 8.5); 0.0501 mM for dioctadecenoylglycerol (23°C, pH 8.5); 0.0509 mM for 1,2-dioleoyl-sn-glycerol (23°C, pH 8.5); 0.0681 mM for dihexanoylglycerol (23°C, pH 8.5); 0.118 mM for dimyristoyl-sn-glycerol (23°C, pH 8.5); 0.125-0.126 mM for 1-stearoyl-2-oleoyl-sn-glycerol (23°C, pH 8.5)
Localisation: microsome
Source tissue: adipocyte; brain; liver; lung (fetal); mucosa (of intestine)
pH optimum: 8.5-9.3
Thermal stability: 37 °C (19 min, stable, microsomal preparation); 49 °C (15 min, 50% loss of activity, microsomal preparation)
Stability: freezing and thawing the microsomal preparation 5times destroys activity by 50%

Renooij, W.; Snyder, F. Biosynthesis of 1-alkyl-2-acetyl-sn-glycero-3-phosphocholine (platelet activating factor and a hypotensive lipid) by cholinephosphotransferase in various rat tissues (1981), Biochim. Biophys. Acta, 663, 545-556.
Organisms: Rattus norvegicus
Natural substrates and products: last step in de novo synthesis of diacylglycerophosphocholine
Substrates and products: CDP-choline + 1,2-diacylglycerol -> CMP + a phosphatidylcholine; CDP-choline + 1-batyl-2-acetyl-sn-glycerol -> CMP + 1-batyl-2-acetyl-sn-glycero-3-phosphocholine; CDP-choline + 1-chimyl-2-acetyl-sn-glycerol -> CMP + 1-chimyl-2-acetyl-sn-glycero-3-phosphocholine; CDP-choline + 1-selachyl-2-acetyl-sn-glycerol -> CMP + 1-selachyl-2-acetyl-sn-glycero-3-phosphocholine
Metals and ions: Mg2+ (required)
Activators (+): dithiothreitol (slight enhancement of activity towards 1-alkyl-2-acetyl-sn-glycerol, inhibition of activity towards diacylglycerol)
Inhibitors (-): dithiothreitol (slight enhancement of activity towards 1-alkyl-2-acetyl-sn-glycerol, inhibition of activity towards diacylglycerol)
Localisation: microsome
Source tissue: kidney; liver; lung (fetal); spleen
pH optimum: 8 (1-alkyl-2-acetyl-sn-glycero-3-phosphocholine)
Temperature optimum: 37 °C (assay at)
Stability: dithiothreitol stabilizes; no loss of activity by freezing and thawing one time

Ghosh, S.; Oten, P.W.; Mukherjee, S.; Das, S.K. Study of properties of cholinephosphotransferase from fetal guinea pig lung mitochondria and microsomes (1991), Mol. Cell. Biochem., 101, 157-166.
Organisms: Cavia porcellus
Substrates and products: CDP-choline + 1,2-diacylglycerol -> CMP + a phosphatidylcholine; significant preference for unsaturated diacylglycerols over saturated sialylglycerols
Inhibitors (-): dithiothreitol; Trypsin
Localisation: endoplasmic reticulum (located on outside of membrane); microsome; mitochondrion (located on outside of membrane)
Source tissue: lung (fetal)

Wilson, A.C.; Barran, L.R. Study of the properties of choline phoshotransferase from fetal guinea pig lung mitochondria and microsomes (1985), Trans. Br. Mycol. Soc., 85, 141-144.
Organisms: Fusarium oxysporum
Protein: f. sp. lycopersici
Substrates and products: CDP-choline + 1,2-diacylglycerol -> CMP + a phosphatidylcholine
Metals and ions: Mg2+ (activates); Mn2+ (cannot replace Mg2+ in activation)
KM: Km for CDP-choline, depends on diacylglycerol structure; 0.53 mM for CDP-choline
Source tissue: mycelium
pH optimum: 7.5

Parthasarathy, S.; Cady, R.K.; Kraushaar, D.S.; Sladek, N.E.; Bauman, W.J. Inhibition of diacylglycerol:CDPcholine cholinephosphotransferase activity by dimethylaminoethyl p-chlorophenoxyacetate (1978), Lipids, 13, 161-164.
Organisms: Rattus norvegicus
Substrates and products: CDP-choline + 1,2-diacylglycerol -> CMP + a phosphatidylcholine
Inhibitors (-): N,N-Dimethylaminoethanol (less inhibitory than centrophenoxine); N,N-Dimethylaminoethyl p-chlorophenoxyacetate (i.e. centrophenoxine); p-Chlorophenoxyacetic acid (less inhibitory than centrophenoxine)
Localisation: microsome
Source tissue: liver

Lee, T.C.; Snyder, F. 1-Alkyl-2-acetyl-sn-glycerol cholinephosphotransferase (1992), Methods Enzymol., 209, 279-283.
Organisms: Gallus gallus, Homo sapiens, Oryctolagus cuniculus, Rattus norvegicus
Natural substrates and products: CDP-choline + sn-1,2-diacylglycerol -> ? (dithiothreitol-sensitive activity) [Gallus gallus, Homo sapiens, Rattus norvegicus, Oryctolagus cuniculus]; CDP-choline + sn-1,2-diacylglycerol -> ? (final reaction in synthesis of phosphatidylcholine) [Gallus gallus, Homo sapiens, Rattus norvegicus, Oryctolagus cuniculus]; dithiothreitol-insensitive activity [Gallus gallus, Homo sapiens, Rattus norvegicus, Oryctolagus cuniculus]; final step of the biosynthesis of platelet activating factor, PAF, in the de novo pathway [Gallus gallus, Homo sapiens, Rattus norvegicus, Oryctolagus cuniculus]
Substrates and products: CDP-choline + 1,2-diacylglycerol -> CMP + a phosphatidylcholine [Gallus gallus, Homo sapiens, Rattus norvegicus, Oryctolagus cuniculus]; CDP-choline + 1-hexadecyl-2-acetyl-sn-glycerol -> CMP + 1-hexadecyl-2-acetyl-sn-glycero-3-phosphocholine [Rattus norvegicus]; higher activity with 16:0 and 18:1 substrates than with 18:0 substrates [Rattus norvegicus]
Metals and ions: Mg2+ [Homo sapiens]; Mg2+ (required) [Rattus norvegicus, Oryctolagus cuniculus]; Mg2+ (maximal activation at 10-20 mM) [Rattus norvegicus]; Mn2+ [Homo sapiens]; Mn2+ (can partially replace Mg2+ in activation) [Rattus norvegicus]
Activators (+): dithiothreitol (slight but significant stimulation) [Gallus gallus, Homo sapiens, Rattus norvegicus, Oryctolagus cuniculus]; dithiothreitol (dithiothreitol-insensitive enzyme) [Gallus gallus, Homo sapiens, Rattus norvegicus, Oryctolagus cuniculus]
Inhibitors (-): Ca2+ [Oryctolagus cuniculus]; Ca2+ (above 0.01 mM) [Rattus norvegicus]; ethanol (2.5%) [Rattus norvegicus]
Localisation: microsome [Gallus gallus, Rattus norvegicus, Oryctolagus cuniculus]
Source tissue: brain [Rattus norvegicus, Oryctolagus cuniculus]; neutrophil [Homo sapiens]; retina [Gallus gallus]; spleen [Rattus norvegicus]
pH optimum: 8 [Rattus norvegicus]
Temperature optimum: 37 °C (assay at) [Rattus norvegicus]

Cornell, R.B. Cholinephosphotransferase from mammalian sources (1992), Methods Enzymol., 209, 267-272.
Organisms: Rattus norvegicus
Natural substrates and products: CDP-choline + sn-1,2-diacylglycerol <=> ? (final reaction in synthesis of phosphatidylcholine)
Substrates and products: CDP-choline + 1,2-diacylglycerol <=> CMP + a phosphatidylcholine; CMP + phosphatidylcholine <=> CDP-choline + 1,2-diacylglycerol
Metals and ions: Mg2+ (maximal activation at 5-10 mM); Mn2+ (can partially replace Mg2+ in activation)
Activators (+): deoxycholate (stimulates at low subsolubilizing concentrations, membrane-solubilizing concentrations lead to nearly complete inactivation); lysolecithin (stimulates at low subsolubilizing concentrations, membrane-solubilizing concentrations lead to nearly complete inactivation); Triton X-100 (stimulates at low subsolubilizing concentrations, membrane-solubilizing concentrations lead to nearly complete inactivation); Tween-20 (stimulates at low subsolubilizing concentrations, membrane-solubilizing concentrations lead to nearly complete inactivation)
Inhibitors (-): Ca2+ (above 0.01 mM; competitive to Mg2+ or Mn2+); CMP (inhibition of the reaction CDP-choline + 1,2-diacylglycerol); deoxycholate (stimulates at low subsolubilizing concentrations, membrane-solubilizing concentrations lead to nearly complete inactivation); Triton X-100; Tween-20 (stimulates at low subsolubilizing concentrations, membrane-solubilizing concentrations lead to nearly complete inactivation)
KM: 0.18-0.35 mM for CMP (37°C, pH 8.5)
Localisation: endoplasmic reticulum; Golgi apparatus; membrane (nuclear membrane, integral membrane protein); mitochondrion
Purification: partial

Lianos, E.A.; Zanglis, A. Biosynthesis and metabolism of 1-O-alkyl-2-acetyl-sn-glycero-3-phosphocholine in rat glomerular mesangial cells (1987), J. Biol. Chem., 262, 8990-8993.
Organisms: Rattus norvegicus
Natural substrates and products: final step of the biosynthesis of platelet activating factor, PAF, in the de novo pathway
Substrates and products: CDP-choline + 1,2-diacylglycerol -> CMP + a phosphatidylcholine
Source tissue: glomerulus (mesangial cell culture)

Woodard, D.S.; Lee, T.c.; Snyder, F. The final step in the de novo biosynthesis of platelet-activating factor. Properties of a unique CDP-choline:1-alkyl-2-acetyl-sn-glycerol choline-phosphotransferase in microsomes from the renal inner medulla of rats (1987), J. Biol. Chem., 262, 2520-2527.
Organisms: Rattus norvegicus
Natural substrates and products: renal dithiothreitol-insensitive enzyme could be a potentially important enzyme in the regulation of systemic blood pressure; dithiothreitol-insensitive activity; final step of the biosynthesis of platelet activating factor, PAF, in the de novo pathway
Substrates and products: CDP-choline + 1,2-diacylglycerol -> CMP + a phosphatidylcholine; dithiothreitol-insensitive enzyme prefers a lipid substrate with 16:0 or 18:1 sn-1-alkyl chains; short chain esters at the sn-2 position (acetate or propionate) are utilized; no substrate: analogs with acetamide or methoxy substituents at the sn-2-position
Activators (+): dithiothreitol (dithiothreitol-insensitive enzyme)
Inhibitors (-): Ca2+
Localisation: microsome (cytoplasmic face of microsomal vesicles)
Source tissue: kidney (inner medulla); renal medulla (inner medulla)
Temperature optimum: 37 °C (assay at)

Heller, R.; Bussolino, F.; Ghigo, D.; Garbarino, G.; Pescarmona, G.; Till, U.; Bosia, A. Stimulation of platelet-activating factor synthesis in human endothelial cells by activation of the de novo pathway. Phorbol 12-myristate 13-acetate activates 1-alkyl-2-lyso-sn-glycero-3-phosphate:acetyl-CoA acetyltransferase and dithiothreitol-insensitive 1-alkyl-2-acetyl-sn-glycerol:CDP-choline cholinephosphotransferase (1991), J. Biol. Chem., 266, 21358-21361.
Organisms: Homo sapiens
Natural substrates and products: dithiothreitol-insensitive activity; final step of the biosynthesis of platelet activating factor, PAF, in the de novo pathway
Substrates and products: CDP-choline + 1,2-diacylglycerol -> CMP + a phosphatidylcholine
Activators (+): dithiothreitol (dithiothreitol-insensitive enzyme); phorbol 12-myristate 13-acetate (activates)
Source tissue: umbilical vein endothelium

Tsoukatos, D.C.; Tselepis, A.D.; Lekka, M.E. Studies on the subcellular distribution of 1-O-alkyl-2-acetyl-sn-glycero phosphocholine (PAF) and on the enzymic activities involved in its biosynthesis within the ciliate Tetrahymena pyriformis (1993), Biochim. Biophys. Acta, 1170, 258-264.
Organisms: Tetrahymena pyriformis
Natural substrates and products: dithiothreitol-insensitive activity; final step of the biosynthesis of platelet activating factor, PAF, in the de novo pathway
Substrates and products: CDP-choline + 1,2-diacylglycerol -> CMP + a phosphatidylcholine
Activators (+): dithiothreitol (dithiothreitol-insensitive enzyme)
Localisation: microsome; mitochondrion; no activity in cytosol; pellicle (low activity)
Temperature optimum: 22 °C

Ishidate, K.; Matsuo, R.; Nakazawa, Y. CDPcholine:1,2-diacylglycerol cholinephosphotransferase from rat liver microsomes. I. Solubilization and characterization of the partially purified enzyme and the possible existence of an endogenous inhibitor (1993), Lipids, 28, 89-96.
Organisms: Rattus norvegicus
Substrates and products: CDP-choline + 1,2-diacylglycerol -> CMP + a phosphatidylcholine
Metals and ions: Mg2+ (requires Mg2+ rather than Mn2+, particularly at physiological concentrations less than 5 mM)
Inhibitors (-): CHAPS (irreversible inactivation at the solubilization step); heat-labile, nondialyzable endogenous inhibitor may act at the binding step of the enzyme to its lipid substrate; n-octylglucoside (irreversible inactivation at the solubilization step); Triton X-100 (irreversible inactivation at the solubilization step; X-100)
Specific activity: 0.13 µmol/min/mg (37°C, pH 8.5)
Localisation: microsome
Source tissue: liver
Temperature optimum: 37 °C (assay at)

O, K.; Choy, P.C. Solubilization and partial purification of cholinephosphotransferase in hamster tissues (1990), Lipids, 25, 122-124.
Organisms: Mesocricetus auratus
Natural substrates and products: CDP-choline + sn-1,2-diacylglycerol -> ? (final reaction in synthesis of phosphatidylcholine)
Substrates and products: CDP-choline + 1,2-diacylglycerol -> CMP + a phosphatidylcholine
Metals and ions: Mg2+ (absolute requirement for Mg2+ or Mn2+); Mg2+ (maximal activation at 10 mM); Mn2+ (absolute requirement for Mg2+ or Mn2+)
Activators (+): phosphatidylcholine (activates); phosphatidylethanolamine (activates)
Localisation: endoplasmic reticulum (located on outside of membrane); microsome
Source tissue: heart; liver
Storage: 4°C, 24 h, 10-15% loss of activity, partially purified liver enzyme

Mantel, C.R.; Schulz, A.R.; Miyazawa, K.; Broxmeyer, H.E. Kinetic selectivity of cholinephosphotransferase in mouse liver: the Km for CDP-choline depends on diacylglycerol structure (1993), Biochem. J., 289, 815-820.
Organisms: Mus musculus
Reaction and mechanism: CDP-choline + 1,2-diacyl-sn-glycerol = CMP + a phosphatidylcholine (sequential kinetic mechanism)
Substrates and products: CDP-choline + 1,2-diacylglycerol -> CMP + a phosphatidylcholine; CDP-choline + 1,2-dipalmitoyl-sn-glycerol -> CMP + 1,2-dipalmitoyl-sn-glycero-3-phosphocholine (preferred substrate over other disaturated species)
Localisation: microsome
Source tissue: liver

Bru, R.; Blöchliger, E.; Luisi, P.L. sn-1,2-Diacylglycerol cholinephosphotransferase from pig liver: mixed micellar assay and kinetic analysis of the partially pure enzyme (1993), Arch. Biochem. Biophys., 307, 295-303.
Organisms: Sus scrofa
Substrates and products: CDP-choline + 1,2-diacylglycerol -> CMP + a phosphatidylcholine; CDP-choline + didecanoylglycerol -> CMP + didecanoylglycerophosphocholine (at 5-10% of the activity with dioleoylglycerol or egg diglycerides); CDP-choline + dihexanoylglycerol -> CMP + dihexanoylglycerophosphocholine (at 5-10% of the activity with dioleoylglycerol or egg diglycerides); CDP-choline + dioctanoylglycerol -> CMP + dioctanoylglycerophosphocholine (at 5-10% of the activity with dioleoylglycerol or egg diglycerides); utilizes 1-myristyl phosphatidylcholine most rapidly and, in decreasing order the 1-palmitoyl and 1-stearyl species; utilizes without marked selectivity the endogenous 1,2-diacylglycerol species differing in the degree of unsaturation
Activators (+): dioleoylphosphatidylcholine (stimulates); cholinephosphotransferase requires a lipidic boundary for full activation, no activation by substrate; phosphatidylcholine (activates)
Specific activity: 0.0132 µmol/min/mg (30°C, pH 7.4)
Localisation: microsome
Source tissue: liver
Stability: soy phosphatidylcholine protects against detergent inactivation
Purification: partial

Goracci, G.; Francescangeli, E.; Horrocks, L.A.; Porcellati, G. The reverse reaction of cholinephosphotransferase in rat brain microsomes. A new pathway for degradation of phosphatidylcholine (1981), Biochim. Biophys. Acta, 664, 373-379.
Organisms: Rattus norvegicus
Natural substrates and products: CMP + phosphatidylcholine -> ? (principal pathway for degradation of phosphatidylcholine, particularly during brain ischemia, followed by hydrolysis of diacylglycerols by the lipase)
Substrates and products: CDP-choline + 1,2-diacylglycerol <=> CMP + a phosphatidylcholine; CMP + phosphatidylcholine <=> CDP-choline + 1,2-diacylglycerol; no substrate: AMP; no substrate: UMP
Metals and ions: Mg2+ (required)
Activators (+): dithiothreitol (required)
Localisation: microsome
Source tissue: brain

Pontoni, G.; Manna, C.; Salluzzo, A.; Del Piano, L.; Gallett, P.; De Rosa, M.; Zappia, V. Studies on enzyme-substrate interactions of cholinephosphotransferase from rat liver (1985), Biochim. Biophys. Acta, 836, 222-232.
Organisms: Rattus norvegicus
Reaction and mechanism: CDP-choline + 1,2-diacyl-sn-glycerol = CMP + a phosphatidylcholine (bi-bi sequential mechanism involving a direct nucleophilic attack of diacylglycerol on CDP-choline during the reaction)
Substrates and products: CDP-choline + 1,2-diacylglycerol -> CMP + a phosphatidylcholine; dCDP-choline + 1,2-diacylglycerol -> CMP + 1,2-diacylglycero-3-phosphocholine
Inhibitors (-): CMPcholine (slight); diAcCDP-choline
Localisation: microsome
Source tissue: liver

Cornell, R.; MaxLennan, D.H. Solubilization and reconstitution of cholinephosphotransferase from sarcoplasmic reticulum: stabilization of solubilized enzyme by diacylglycerol and glycerol (1985), Biochim. Biophys. Acta, 821, 97-105.
Organisms: Oryctolagus cuniculus
Natural substrates and products: CDP-choline + sn-1,2-diacylglycerol -> ? (final reaction in synthesis of phosphatidylcholine)
Substrates and products: CDP-choline + 1,2-diacylglycerol -> CMP + a phosphatidylcholine
Inhibitors (-): cholate (inactivation at solubilization concentration, full recovery of activity after reconstituting the membrane by adding excess lipid and removing detergent by gel filtration, dialysis or absorption to Bio-Beads, if membrane is solubilized with octylglucoside or cholate at weight ratios of detergent:membrane protein of at least 10, the activity is irreversibly lost unless stabilizers are added with detergent, diacylglycerol and glycerol are effective stabilizers); n-octylglucoside (inactivation at solubilization concentration, full recovery of activity after reconstituting the membrane by adding excess lipid and removing detergent by gel filtration, dialysis or absorption to Bio-Beads, if membrane is solubilized with octylglucoside or cholate at weight ratios of detergent:membrane protein of at least 10, the activity is irreversibly lost unless stabilizers are added with detergent, diacylglycerol and glycerol are effective stabilizers); SDS (inactivation at solubilization concentration, full recovery of activity after reconstituting the membrane by adding excess lipid and removing detergent by gel filtration, dialysis or absorption to Bio-Beads); Triton X-100 (inactivation at solubilization concentration, full recovery of activity after reconstituting the membrane by adding excess lipid (soybean) and removing detergent by gel filtration, dialysis or absorption to Bio-Beads; X-100); Tween-20 (inactivation at solubilization concentration, full recovery of activity after reconstituting the membrane by adding excess lipid (soybean) and removing detergent by gel filtration, dialysis or absorption to Bio-Beads)
Localisation: sarcoplasmic reticulum
Source tissue: skeletal muscle

Baker, R.R.; Chang, H.Y. Cholinephosphotransferase activities in microsomes and neuronal nuclei isolated from immature rabbit cerebral cortex: the use of endogenously generated diacylglycerols as substrate (1982), Can. J. Biochem., 60, 724-733.
Organisms: Oryctolagus cuniculus
Substrates and products: CDP-choline + 1,2-diacylglycerol -> CMP + a phosphatidylcholine
Localisation: microsome
Source tissue: brain (immature); brain (cerebral cortex)

Kanoh, H.; Ohno, K. 1,2-Diacylglycerol: CDPcholine cholinephosphotransferase (1981), Methods Enzymol., 71, 536-546.
Organisms: Rattus norvegicus
Substrates and products: CDP-choline + 1,2-diacylglycerol <=> CMP + a phosphatidylcholine; CDP-choline + 1,2-dipalmitoyl-sn-glycerol -> CMP + 1,2-dipalmitoyl-sn-glycero-3-phosphocholine (poor substrate); CMP + phosphatidylcholine <=> CDP-choline + 1,2-diacylglycerol; 1-acyl-2-oleoylglycerols, ranging from 1-lauroyl to 1-heptadecanoyl species are equally well utilized, fully saturated diacylglycerols like dipalmitoylglycerol are poorly utilized, several 1-oleoyl-2-saturated types of diacylglycerol are effectively used
Metals and ions: Mg2+ (required); Mn2+ (can partially replace Mg2+ in activation)
Activators (+): deoxycholate (stimulates, inhibition above 2 mM); phosphatidylcholine (activates); Phospholipids (total microsomal phospholipids stimulate); taurocholate (stimulates)
Inhibitors (-): CDPethanolamine; CMPcholine (product inhibition); deoxycholate (stimulates, inhibition above 2 mM); Triton X-100 (activity assayed with Mg2+ is more labile than that assayed with Mn2+; X-100)
Localisation: microsome (cytoplasmic face of microsomal vesicles)
Source tissue: brain; liver
pH optimum: 8-8.5

Dorman, R.V.; Bischoff, S.B.; Terrian, D.M. Choline and ethanolamine phosphotransferase activities in glomerular particles isolated from bovine cerebellar cortex (1986), Neurochem. Res., 11, 1167-1179.
Organisms: Bos taurus
Substrates and products: CDP-choline + 1,2-diacylglycerol -> CMP + a phosphatidylcholine
Metals and ions: Mg2+ (required); Mn2+
Activators (+): Cytidine nucleotides (stimulate)
Inhibitors (-): Ca2+
Source tissue: brain (glomeruli); brain (cerebral cortex)

Binaglia, L.; Roberti, R.; Vecchini, A.; De Meo, G.; Porcellati, G. Temperature-dependence of choline phosphotransferase and ethanolamine phosphotransferase in rat brain microsomes (1980), Ital. J. Biochem., 29, 43-45.
Organisms: Rattus norvegicus
Substrates and products: CDP-choline + 1,2-diacylglycerol -> CMP + a phosphatidylcholine; a marked preference of the enzyme for the 1-palmitoyl over the 1-stearoyl homologue is observed with all 4 unsaturation classes of diacylglycerols
Localisation: microsome
Source tissue: brain
Temperature optimum: temperature-dependence

Sribney, M.; Lyman, E.M. Stimulation of phosphorylcholine-glyceride transferase activity by unsaturated fatty acids (1973), Can. J. Biochem., 51, 1479-1486.
Organisms: Gallus gallus
Substrates and products: CDP-choline + 1,2-diacylglycerol -> CMP + a phosphatidylcholine
Activators (+): unsaturated fatty acids (a number of unsaturated fatty acids markedly stimulate, 0.8 mM oleate activates if a mixed diglyceride such as 1-palmitoyl-2-oleoyl-sn-glycerol is used as a substrate, dipalmitin or diolein incorporation into lecithin is not stimulated)
Inhibitors (-): Fatty acid esters
Localisation: microsome
Source tissue: liver

Hjelmstad, R.H.; Bell, R.M. Choline- and ethanolaminephosphotransferases from Saccharomyces cerevisiae (1992), Methods Enzymol., 209, 272-279.
Organisms: Saccharomyces cerevisiae
Substrates and products: CDP-choline + 1,2-diacylglycerol -> CMP + a phosphatidylcholine
Activators (+): Phospholipids (activation)
Inhibitors (-): CMP

Justin, A.M.; Demandre, C.; Tremolieres, A.; Mazliak, P. No discrimination by choline- and ethanolamine phosphotransferases from potato tuber microsomes in molecular species of endogenous diacylglycerols (1985), Biochim. Biophys. Acta, 836, 1-7.
Organisms: Solanum tuberosum
Substrates and products: CDP-choline + 1,2-diacylglycerol -> CMP + a phosphatidylcholine; no selectivity towards the molecular species of the endogenous pool of diacylglycerols
Localisation: microsome
Source tissue: tuber

Goracci, G.; Francescangeli, E.; Horrocks, L.A.; Porcellati, G. A comparison of the reversibility of phosphoethanolamine transferase and phosphocholine transferase in rat brain microsomes (1986), Biochim. Biophys. Acta, 876, 387-391.
Organisms: Rattus norvegicus
Natural substrates and products: the reversibility of phosphoethanolamine transferase and phosphocholine transferase permits the interconversion of diacylglycerol moieties of choline and ethanolamine glycerophospholipids
Substrates and products: CDP-choline + 1,2-diacylglycerol <=> CMP + a phosphatidylcholine; CMP + phosphatidylcholine <=> CDP-choline + 1,2-diacylglycerol
KM: 0.125 mM for CMP
Localisation: microsome
Source tissue: brain

Taniguchi, S.; Morikawa, S.; Hayashi, H.; Fujii, K.; Mori, H.; Fujiwara, M.; Fujiwara, M. Effects of Ca2+ on ethanolaminephosphotransferase and cholinephosphotransferase in rabbit platelets (1986), J. Biochem., 100, 485-491.
Organisms: Oryctolagus cuniculus
Substrates and products: CDP-choline + 1,2-diacylglycerol -> CMP + a phosphatidylcholine
Metals and ions: Co2+ (Mn2+, Mg2+ or Co2+ required, maximal activation: 10 mM); Mg2+ (Mn2+, Mg2+ or Co2+ required); Mg2+ (maximal activation at 5 mM); Mn2+ (Mn2+, Mg2+ or Co2+ required); Mn2+ (maximal activation: 5 mM)
Inhibitors (-): Ca2+ (half-maximal inhibition: 0.15 mM in presence of 5 mM Mg2+, half-maximal inhibition: 5 mM in presence of 5 mM Mn2+)
Localisation: membrane (membrane of platelets)
Source tissue: platelet

Justin, A.M.; Demandre, C.; Mazliak, P. Choline- and ethanolaminephosphotransferases from pea leaf and soya beans discriminate 1-palmitoyl-2-linoleoyldiacylglycerol as preferred substrate (1987), Biochim. Biophys. Acta, 922, 364-371.
Organisms: Glycine max, Pisum sativum
Substrates and products: CDP-choline + 1,2-diacylglycerol -> CMP + a phosphatidylcholine [Pisum sativum, Glycine max]; CDP-choline + 1-palmitoyl-2-linoleoylglycerol -> CMP + 1-palmitoyl-2-linoleoylglycero-3-phosphocholine (preferred substrate) [Pisum sativum, Glycine max]
Localisation: microsome [Glycine max]
Source tissue: leaf [Pisum sativum]; seed [Glycine max]

Smith, J.D. Differential selectivity of cholinephosphotransferase and ethanolaminephosphotransferase of Tetrahymena for diacylglycerol and alkylacylglycerol (1985), J. Biol. Chem., 260, 2064-2068.
Organisms: Tetrahymena thermophila
Substrates and products: CDP-choline + 1,2-diacylglycerol -> CMP + a phosphatidylcholine

Hjelmstad, R.H.; Bell, R.M. sn-1,2-Diacylglycerol choline- and ethanolaminephosphotransferases in Saccharomyces cerevisiae. Mixed micellar analysis of the CPT1 and EPT1 gene products (1991), J. Biol. Chem., 266, 4357-4365.
Organisms: Saccharomyces cerevisiae
Substrates and products: CDP-choline + 1,2-diacylglycerol -> CMP + a phosphatidylcholine; specificity overview
Metals and ions: Mg2+ (Ka: 0.7 mM)
Activators (+): Phospholipids (absolute requirement)

O, K.M.; Siow, Y.L.; Choy, P.C. Hamster liver cholinephosphotransferase and ethanolaminephosphotransferase are separate enzymes (1989), Biochem. Cell Biol., 67, 680-686.
Organisms: Mesocricetus auratus
Natural substrates and products: CDP-choline + sn-1,2-diacylglycerol -> ? (final reaction in synthesis of phosphatidylcholine)
Substrates and products: CDP-choline + 1,2-diacylglycerol -> CMP + a phosphatidylcholine
Metals and ions: Mg2+ (absolute requirement for Mg2+ or Mn2+); Mg2+ (maximal activation at 10 mM); Mn2+ (absolute requirement for Mg2+ or Mn2+)
Activators (+): Phospholipids (phosphatidylcholine, phosphatidylethanolamine or lysophosphatidylethanolamine activates, lysophosphatidylcholine inhibits)
Inhibitors (-): CHAPS; CHAPSO; n-octylglucoside; Phospholipids (phosphatidylcholine, phosphatidylethanolamine or lysophosphatidylethanolamine activates, lysophosphatidylcholine inhibits); Triton X-100 (X-200); Tween-20
Localisation: microsome
Source tissue: liver
Thermal stability: 55 °C (1 min, 90% loss of activity, whole microsomes, less than 60% loss of activity, partially purified enzyme)
Purification: partial

Roberti, R.; Mancini, A.; Freysz, L.; Binaglia, L. Reversibility of the reactions catalyzed by cholinephosphotransferase and ethanolaminephosphotransferase solubilized from rat-brain microsomes (1992), Biochim. Biophys. Acta, 1165, 183-188.
Organisms: Rattus norvegicus
Substrates and products: CDP-choline + 1,2-diacylglycerol <=> CMP + a phosphatidylcholine; CMP + phosphatidylcholine <=> CDP-choline + 1,2-diacylglycerol
Metals and ions: Mg2+ (absolute requirement for Mg2+ or Mn2+); Mg2+ (Mg2+ is less effective than Mn2+ as cofactor in the reverse reaction); Mn2+ (absolute requirement for Mg2+ or Mn2+); Mn2+ (Mg2+ is less effective than Mn2+ as cofactor in the reverse reaction)
Localisation: microsome
Source tissue: brain